# Deleted entry
EC 5.2.1.3
Class: Isomerases > cis-trans-Isomerases > cis-trans Isomerases (only sub-subclass identified to date)

[Comment]
- Deleted entry: retinal isomerase. Now known to be catalysed by a pathway involving EC 1.1.1.300, NADP-retinol dehydrogenase; EC 2.3.1.135, phosphatidylcholine-retinol O-acyltransferase; EC 3.1.1.64, retinoid isomerohydrolase; and EC 1.1.1.315, 11-cis-retinol dehydrogenase.

[History]
- EC 5.2.1.3 created 1961, modified 1976, deleted 2011
